Text mining of the figure suggests these Homo sapiens genes: VHL, HSPA12B, GAS6, NDRG3, MECP2, CDH5

Caption: Lactate-driven angiogenesis and lactylation in endothelial cells (ECs). Left panel (light blue): Lactate promotes angiogenesis by stabilizing hypoxia-inducible factor-1α (HIF-1α) and N-myc downstream-regulated gene 3 (NDRG3), inducing vascular endothelial growth factor (VEGF), and activating rapidly accelerated fibrosarcoma (Raf)/extracellular signal-regulated kinase (ERK), nuclear factor κB (NF-κB)/interleukin-8 (IL-8), and phosphatidylinositol 3-kinase (PI3K)/protein kinase B (Akt) signaling pathways. Lactate also reduces oxidized nicotinamide adenine dinucleotide (NAD+) levels, decreasing VEGF poly-ADP-ribosylation (PAR) and enhancing its bioactivity. Conversely, lactate signaling via G protein-coupled receptor 81 (GPR81) and heat shock protein A12B (HSPA12B) downregulates vascular endothelial cadherin (VE-cadherin), claudin-5, and zonula occludens-1 (ZO-1), increasing endothelial permeability. Right panel (pink): Lactate-induced lactylation of Snail activates transforming growth factor-beta (TGF-β)/SMAD family member 2 (Smad2) signaling, driving endothelial-to-mesenchymal transition (EndMT) and fibrosis. By contrast, the exercise-induced lactylation of methyl-CpG binding proteins 2 (MeCP2) suppresses ETS-related gene (Erg)/mitogen-activated protein kinase (MAPK) signaling, attenuating atherosclerosis (AS). Oxidized low-density lipoprotein (oxLDL) enhances glycolysis and histone H3 lysine 18 (H3K18) lactylation, exacerbating EndMT and AS progression. NADH: NAD, reduced form; HUVECs: human umbilical vein endothelial cells; MCT1: monocarboxylate transporter 1; PHD: proline hydroxylase; ROS: reactive oxygen species; VEGFR2: vascular endothelial growth factor receptor 2; Ang-1: angiopoietin-1; TIE2: tyrosine kinase with immunoglobulin-like and EGF-like domains 2; Gas6: growth arrest specific 6; VHL: von Hippel-Lindau; MI: myocardial infarction; la: lactylation; eNOS: endothelial nitric oxide (NO) synthase. Mcp-1: monocyte chemoattractant protein-1; SNAI1: Snail family transcriptional repressor 1
Paper: Lactate metabolism and lactylation: Therapeutic and pre-clinical implications in neovascularization in peripheral artery disease. Sheng-Quan Chen, et al. J Pharm Anal. 2026 Apr;16(4). PMC13122688, F3
Pathway figure: Lactate-driven angiogenesis and lactylation in endothelial cells (ECs)
